Organism: Homo sapiens
Source: HGNC, mainclass

Members (7):
SLFN11, SLFN12, SLFN12L, SLFN13, SLFN14, SLFN5, SLFNL1

Category: Schlafen family